A lipid-related gene of Drosophila melanogaster (LIPID MAPS Proteome Database).

GO function: 1-phosphatidylinositol 4-kinase activity (IDA)
GO process: endosome organization (IMP); Golgi organization (IMP); phosphatidylinositol phosphorylation (IDA); protein localization to organelle (IMP); secretory granule localization (IMP); secretory granule organization (IMP)
GO component: late endosome membrane (IDA); plasma membrane (IDA); trans-Golgi network (IDA)
Domains: Phosphatidylinositol 3-/4-kinase, catalytic domain

Together, these records describe Pi4KIIalpha, CG2929 gene product from transcript CG2929-RC (Drosophila melanogaster).